Reaction: N(7)-methylguanosine(46) in tRNA (MNXM1089954) + S-adenosyl-L-homocysteine (MNXM1102167) = guanosine(46) in tRNA (MNXM1089955) + S-adenosyl-L-methionine (MNXM1363767)
Not balanced or not checked.
Compounds:
- N(7)-methylguanosine(46) in tRNA (MNXM1089954; rheaG:10188)
- S-adenosyl-L-homocysteine (MNXM1102167; chebi:57856), C14H20N6O5S, charge 0, SMILES NC1=NC=NC2=C1N=CN2[C@@H]1O[C@H](CSCC[C@H]([NH3+])C(=O)[O-])[C@@H](O)[C@H]1O
- guanosine(46) in tRNA (MNXM1089955; rheaG:10189)
- S-adenosyl-L-methionine (MNXM1363767; chebi:59789), C15H23N6O5S, charge 1, SMILES C[S+](CC[C@H]([NH3+])C(=O)[O-])C[C@H]1O[C@@H](N2C=NC3=C2N=CN=C3N)[C@H](O)[C@@H]1O

The same reaction in each source database:
- Rhea: guanosine(46) in tRNA + S-adenosyl-L-methionine = N(7)-methylguanosine(46) in tRNA + S-adenosyl-L-homocysteine

Names: tRNA (guanine(46)-N(7))-methyltransferase
EC numbers: 2.1.1.33 (tRNA (guanine(46)-N(7))-methyltransferase)
Source identifiers: Rhea 42708
MetaNetX MNXR168206
